cobaltiprotoporphyrin (part 2 of 2)
Homo sapiens, Comparative Toxicogenomics Database, MeSH C007095

- HMOX1 protein results in increased susceptibility to cobaltiprotoporphyrin (PMID 21954917)
- HMOX1 results in increased susceptibility to cobaltiprotoporphyrin (PMID 20131233)
- IL1B protein inhibits the reaction [cobaltiprotoporphyrin results in increased expression of HMOX1 protein] (PMID 21954917)
- NFE2L2 mutant form inhibits the reaction [cobaltiprotoporphyrin results in increased expression of HMOX1 protein] (PMID 20131233)
- NFE2L2 protein affects the reaction [cobaltiprotoporphyrin results in increased expression of HMOX1 mRNA] (PMID 17065227)
- NFE2L2 protein promotes the reaction [cobaltiprotoporphyrin results in increased expression of HMOX1 protein] (PMID 19608869)
- tin protoporphyrin IX inhibits the reaction [cobaltiprotoporphyrin results in increased expression of HMOX1 protein] (PMID 24736402)
- zinc protoporphyrin inhibits the reaction [cobaltiprotoporphyrin results in increased activity of HMOX1 protein] (PMID 19608869)
- zinc protoporphyrin inhibits the reaction [cobaltiprotoporphyrin results in increased expression of HMOX1 mRNA] (PMID 20131233)
- zinc protoporphyrin inhibits the reaction [cobaltiprotoporphyrin results in increased expression of HMOX1 protein] (PMID 20131233)
- zinc protoporphyrin inhibits the reaction [[cobaltiprotoporphyrin results in increased expression of HMOX1 protein] inhibits the reaction [Ethanol results in decreased abundance of Glutathione]] (PMID 15602829)
- zinc protoporphyrin inhibits the reaction [[cobaltiprotoporphyrin results in increased expression of HMOX1 protein] inhibits the reaction [Ethanol results in increased abundance of Malondialdehyde]] (PMID 15602829)
- zinc protoporphyrin inhibits the reaction [[cobaltiprotoporphyrin results in increased expression of HMOX1 protein] which results in decreased susceptibility to Ethanol] (PMID 15602829)
- [zinc protoporphyrin results in decreased activity of HMOX1 protein] inhibits the reaction [cobaltiprotoporphyrin results in increased expression of TP53 protein] (PMID 18042465)
- cobaltiprotoporphyrin inhibits the reaction [TNF protein results in increased expression of ICAM1 mRNA] (PMID 19608869)
- cobaltiprotoporphyrin inhibits the reaction [TNF protein results in increased expression of ICAM1 protein] (PMID 19608869)
- cobaltiprotoporphyrin promotes the reaction [Vehicle Emissions analog results in increased expression of ICAM1 mRNA] (PMID 25620054)
- NFE2L2 protein promotes the reaction [cobaltiprotoporphyrin inhibits the reaction [TNF protein results in increased expression of ICAM1 protein]] (PMID 19608869)
- zinc protoporphyrin inhibits the reaction [cobaltiprotoporphyrin inhibits the reaction [TNF protein results in increased expression of ICAM1 mRNA]] (PMID 19608869)
- zinc protoporphyrin inhibits the reaction [cobaltiprotoporphyrin inhibits the reaction [TNF protein results in increased expression of ICAM1 protein]] (PMID 19608869)
- [cobaltiprotoporphyrin co-treated with IL1B protein] results in increased expression of IL10 protein (PMID 22155307)
- cobaltiprotoporphyrin inhibits the reaction [IL18 protein results in increased expression of PTEN protein] (PMID 18215737)
- [cobaltiprotoporphyrin co-treated with IL1B protein] results in increased expression of RUNX2 mRNA (PMID 22155307)
- cobaltiprotoporphyrin inhibits the reaction [IL1B protein inhibits the reaction [Oxygen deficiency results in increased expression of SOX9 protein]] (PMID 23406266)
- cobaltiprotoporphyrin inhibits the reaction [IL1B protein results in decreased secretion of TGFB2 protein] (PMID 21954917)
- cobaltiprotoporphyrin inhibits the reaction [IL1B protein results in decreased secretion of TGFB3 protein] (PMID 21954917)
- cobaltiprotoporphyrin inhibits the reaction [IL1B protein results in increased abundance of Dinoprostone] (PMID 22155307)
- cobaltiprotoporphyrin inhibits the reaction [IL1B protein results in increased expression of IL6 protein] (PMID 22155307)
- cobaltiprotoporphyrin inhibits the reaction [IL1B protein results in increased expression of MMP13 protein] (PMID 23406266)
- cobaltiprotoporphyrin inhibits the reaction [IL1B protein results in increased expression of MMP1 mRNA] (PMID 20110250, 22155307)
- cobaltiprotoporphyrin inhibits the reaction [IL1B protein results in increased expression of MMP1 protein] (PMID 20110250)
- cobaltiprotoporphyrin inhibits the reaction [IL1B protein results in increased expression of MMP2 mRNA] (PMID 22155307)
- cobaltiprotoporphyrin inhibits the reaction [IL1B protein results in increased expression of MMP3 mRNA] (PMID 20110250, 22155307)
- cobaltiprotoporphyrin inhibits the reaction [IL1B protein results in increased expression of NOS2 protein] (PMID 21954917)
- cobaltiprotoporphyrin inhibits the reaction [IL1B protein results in increased expression of PTGES mRNA] (PMID 22155307)
- cobaltiprotoporphyrin inhibits the reaction [IL1B protein results in increased expression of PTGES protein] (PMID 21954917)
- cobaltiprotoporphyrin inhibits the reaction [[IL1B protein results in increased expression of PTGES protein] which results in increased abundance of Dinoprostone] (PMID 19428335)
- cobaltiprotoporphyrin inhibits the reaction [IL1B protein results in increased expression of PTGS2 mRNA] (PMID 22155307)
- cobaltiprotoporphyrin inhibits the reaction [IL1B protein results in increased expression of PTGS2 protein] (PMID 21954917, 22155307)
- cobaltiprotoporphyrin inhibits the reaction [IL1B protein results in increased expression of TNF protein] (PMID 22155307)
- cobaltiprotoporphyrin inhibits the reaction [IL1B protein results in increased secretion of Dinoprostone] (PMID 21954917)
- cobaltiprotoporphyrin inhibits the reaction [IL1B protein results in increased secretion of IL6 protein] (PMID 21954917)
- cobaltiprotoporphyrin inhibits the reaction [IL1B protein results in increased secretion of Nitrites] (PMID 21954917)
- cobaltiprotoporphyrin inhibits the reaction [Lipopolysaccharides results in increased expression of IL1B protein] (PMID 20131233)
- cobaltiprotoporphyrin inhibits the reaction [[Oxygen deficiency co-treated with IL1B protein] results in increased expression of TNF protein] (PMID 23406266)
- cobaltiprotoporphyrin promotes the reaction [IL1B protein results in increased expression of TNFRSF11B mRNA] (PMID 22155307)
- [IL1B protein co-treated with cobaltiprotoporphyrin] results in increased expression of TERT mRNA (PMID 21954917)
- zinc protoporphyrin inhibits the reaction [cobaltiprotoporphyrin inhibits the reaction [Lipopolysaccharides results in increased expression of IL1B protein]] (PMID 20131233)
- cobaltiprotoporphyrin inhibits the reaction [Lipopolysaccharides results in increased expression of IL6 protein] (PMID 20131233)
- cobaltiprotoporphyrin inhibits the reaction [TNF protein results in increased expression of IL6 protein] (PMID 19608869)
- NFE2L2 protein promotes the reaction [cobaltiprotoporphyrin inhibits the reaction [TNF protein results in increased expression of IL6 protein]] (PMID 19608869)
- zinc protoporphyrin inhibits the reaction [cobaltiprotoporphyrin inhibits the reaction [Lipopolysaccharides results in increased expression of IL6 protein]] (PMID 20131233)
- zinc protoporphyrin inhibits the reaction [cobaltiprotoporphyrin inhibits the reaction [TNF protein results in increased expression of IL6 protein]] (PMID 19608869)
- cobaltiprotoporphyrin inhibits the reaction [TNF protein promotes the reaction [SRC protein binds to NCF1 protein]] (PMID 19608869)
- cobaltiprotoporphyrin inhibits the reaction [TNF protein results in increased phosphorylation of and results in increased activity of NCF1 protein] (PMID 19608869)
- zinc protoporphyrin inhibits the reaction [cobaltiprotoporphyrin inhibits the reaction [TNF protein promotes the reaction [SRC protein binds to NCF1 protein]]] (PMID 19608869)
- 2-(4-morpholinyl)-8-phenyl-4H-1-benzopyran-4-one inhibits the reaction [cobaltiprotoporphyrin results in increased expression of NDUFB8 protein] (PMID 24041027)
- NFE2L2 mutant form inhibits the reaction [cobaltiprotoporphyrin results in increased expression of NDUFB8 protein] (PMID 24041027)
- cobaltiprotoporphyrin results in increased expression of and affects the localization of NFE2L2 protein (PMID 24763052)
- cobaltiprotoporphyrin results in increased expression of and results in increased localization of NFE2L2 protein (PMID 19608869)
- NFE2L2 mutant form inhibits the reaction [cobaltiprotoporphyrin results in increased expression of NRF1 mRNA] (PMID 24041027)
- NFE2L2 mutant form inhibits the reaction [cobaltiprotoporphyrin results in increased expression of PPARGC1A mRNA] (PMID 24041027)
- NFE2L2 mutant form inhibits the reaction [cobaltiprotoporphyrin results in increased expression of UQCRC1 protein] (PMID 24041027)
- NFE2L2 protein promotes the reaction [cobaltiprotoporphyrin inhibits the reaction [TNF protein results in increased expression of VCAM1 protein]] (PMID 19608869)
- NFE2L2 results in increased susceptibility to cobaltiprotoporphyrin (PMID 20131233)
- zinc protoporphyrin inhibits the reaction [cobaltiprotoporphyrin results in increased expression of NFKBIA protein] (PMID 20131233)
- cobaltiprotoporphyrin inhibits the reaction [Glucose results in decreased expression of NOS3 protein] (PMID 19924377)
- 2-(4-morpholinyl)-8-phenyl-4H-1-benzopyran-4-one inhibits the reaction [cobaltiprotoporphyrin results in increased expression of NRF1 mRNA] (PMID 24041027)
- cobaltiprotoporphyrin inhibits the reaction [Deoxycholic Acid results in increased cleavage of PARP1 protein] (PMID 21362092)
- 2-(4-morpholinyl)-8-phenyl-4H-1-benzopyran-4-one inhibits the reaction [cobaltiprotoporphyrin results in increased expression of PPARGC1A mRNA] (PMID 24041027)
- cobaltiprotoporphyrin inhibits the reaction [Lipopolysaccharides results in increased expression of RELA protein] (PMID 20131233)
- zinc protoporphyrin inhibits the reaction [cobaltiprotoporphyrin inhibits the reaction [Lipopolysaccharides results in increased expression of RELA protein]] (PMID 20131233)
- tin mesoporphyrin inhibits the reaction [cobaltiprotoporphyrin affects the expression of SFRP1 protein] (PMID 23497794)
- cobaltiprotoporphyrin inhibits the reaction [Glucose results in decreased expression of SPARC mRNA] (PMID 19924377)
- cobaltiprotoporphyrin inhibits the reaction [TNF protein promotes the reaction [SRC protein binds to TNFRSF1A protein]] (PMID 19608869)
- zinc protoporphyrin inhibits the reaction [cobaltiprotoporphyrin inhibits the reaction [TNF protein promotes the reaction [SRC protein binds to TNFRSF1A protein]]] (PMID 19608869)
- 2-(4-morpholinyl)-8-phenyl-4H-1-benzopyran-4-one inhibits the reaction [cobaltiprotoporphyrin results in increased expression of TFAM mRNA] (PMID 24041027)
- cobaltiprotoporphyrin inhibits the reaction [Lipopolysaccharides results in increased expression of TNF protein] (PMID 20131233)
- cobaltiprotoporphyrin inhibits the reaction [TNF protein results in increased abundance of Hydrogen Peroxide] (PMID 19608869)
- cobaltiprotoporphyrin inhibits the reaction [TNF protein results in increased abundance of Superoxides] (PMID 19608869)
- cobaltiprotoporphyrin inhibits the reaction [TNF protein results in increased expression of VCAM1 mRNA] (PMID 19608869)
- cobaltiprotoporphyrin inhibits the reaction [TNF protein results in increased expression of VCAM1 protein] (PMID 19608869)
- zinc protoporphyrin inhibits the reaction [cobaltiprotoporphyrin inhibits the reaction [Lipopolysaccharides results in increased expression of TNF protein]] (PMID 20131233)
- zinc protoporphyrin inhibits the reaction [cobaltiprotoporphyrin inhibits the reaction [TNF protein results in increased expression of VCAM1 mRNA]] (PMID 19608869)
- zinc protoporphyrin inhibits the reaction [cobaltiprotoporphyrin inhibits the reaction [TNF protein results in increased expression of VCAM1 protein]] (PMID 19608869)
- cobaltiprotoporphyrin inhibits the reaction [Glucose results in decreased secretion of TNFRSF11B protein] (PMID 19924377)
- 2-(4-morpholinyl)-8-phenyl-4H-1-benzopyran-4-one inhibits the reaction [cobaltiprotoporphyrin results in increased expression of UQCRC1 protein] (PMID 24041027)
- cobaltiprotoporphyrin promotes the reaction [Vehicle Emissions analog results in increased expression of VCAM1 mRNA] (PMID 25620054)
- tin protoporphyrin IX inhibits the reaction [cobaltiprotoporphyrin results in increased expression of VEGFA mRNA] (PMID 16309584)
- tin protoporphyrin IX inhibits the reaction [cobaltiprotoporphyrin results in increased expression of VEGFA protein] (PMID 16309584)

Effects on cell and tissue processes:
- cobaltiprotoporphyrin results in increased activation of protein kinase B activity, in Myocytes, Cardiac, Cells, Cultured (PMID 24736402)
- cobaltiprotoporphyrin results in increased biological process involved in interaction with host, in Macrophages, Cells, Cultured (PMID 22461696)
- cobaltiprotoporphyrin inhibits the reaction [Vehicle Emissions analog results in decreased cell population proliferation], in Microvessels, Endothelial Cells (PMID 25620054)
- cobaltiprotoporphyrin results in decreased cell population proliferation, in Synovial Membrane, Cells, Cultured (PMID 20131233)
- cobaltiprotoporphyrin affects lipid biosynthetic process, in Bone Marrow, Leukocytes, Mononuclear (PMID 23497794)
- cobaltiprotoporphyrin promotes the reaction [DKK1 protein affects lipid biosynthetic process], in Bone Marrow, Leukocytes, Mononuclear (PMID 23497794)
- cobaltiprotoporphyrin results in decreased positive regulation by symbiont of host inflammatory response, in Macrophages, Cells, Cultured (PMID 22461696)
- cobaltiprotoporphyrin results in decreased positive regulation of apoptotic process, in Myocytes, Cardiac, Cells, Cultured (PMID 24736402)
- cobaltiprotoporphyrin inhibits the reaction [IL1B protein results in decreased positive regulation of bone mineralization], in Osteoblasts, Cells, Cultured (PMID 22155307)
- cobaltiprotoporphyrin inhibits the reaction [Cisplatin results in increased positive regulation of cell death], in Stomach, Epithelium, Cell Line, Tumor (PMID 22490514)
- cobaltiprotoporphyrin promotes the reaction [Arsenic Trioxide results in increased positive regulation of cell death], in B-Lymphocytes, Cell Line, Tumor (PMID 27829220)
- cobaltiprotoporphyrin inhibits the reaction [ALB protein results in increased positive regulation of cell population proliferation], in Hepatic Stellate Cells (PMID 21163135)
- cobaltiprotoporphyrin inhibits the reaction [IL1B protein results in increased positive regulation of cellular senescence], in Cartilage, Chondrocytes, Cells, Cultured (PMID 21954917)
- cobaltiprotoporphyrin promotes the reaction [Arsenic Trioxide results in increased positive regulation of JNK cascade], in B-Lymphocytes, Cell Line, Tumor (PMID 27829220)
- cobaltiprotoporphyrin inhibits the reaction [Arsenic Trioxide results in increased positive regulation of JUN kinase activity], in Cell Line, Tumor (PMID 21327864)
- cobaltiprotoporphyrin inhibits the reaction [Arsenic Trioxide results in increased positive regulation of p38MAPK cascade], in Cell Line, Tumor (PMID 21327864)
- cobaltiprotoporphyrin results in decreased positive regulation of reactive oxygen species biosynthetic process, in Myocytes, Cardiac, Cells, Cultured (PMID 24736402)
- cobaltiprotoporphyrin results in increased positive regulation of vasculature development, in Heart (PMID 24736402)
- cobaltiprotoporphyrin inhibits the reaction [[Arsenic Trioxide results in increased abundance of Reactive Oxygen Species] which results in increased programmed cell death in response to reactive oxygen species], in Cell Line, Tumor (PMID 21327864)
- cobaltiprotoporphyrin inhibits the reaction [Oxygen deficiency results in increased reactive oxygen species metabolic process], in Placenta, Cell Line, Tumor (PMID 25371888)
